Anaphase-promoting complex
Mus musculus, CORUM

The initiation of anaphase and exit from mitosis depend on a multi-subunit ubiquitination complex called the anaphase-promoting complex (APC)1 or cyclosome. The APC ubiquitinates proteins such as Pds1 in budding yeast and Cut2 in fission yeast whose subsequent degradation by the 26 S proteasome is essential for the initiation of sister chromatid separation at the metaphase-anaphase transition. Later in anaphase and telophase the APC promotes the inactivation of the mitotic cyclin-dependent protein kinase 1 by ubiquitinating its activating subunit cyclin B.

Synonyms: APC; cyclosome
Functions: mitotic cell cycle; regulation of cell cycle; protein ubiquitination; protein binding; nucleus; ubiquitin-dependent protein catabolic process
Purification: coimmunoprecipitation
Reference: PMID 10318877

Subunits (9):
- Cdc16 (CDC16 cell division cycle 16): Cell division cycle protein 16 homolog
- Cdc23 (CDC23 cell division cycle 23): Cell division cycle protein 23 homolog
- Ccdc27 (coiled-coil domain containing 27): Coiled-coil domain-containing protein 27
- Anapc10 (anaphase promoting complex subunit 10): Anaphase-promoting complex subunit 10
- Anapc2 (anaphase promoting complex subunit 2): Anaphase-promoting complex subunit 2
- Anapc4 (anaphase promoting complex subunit 4): Anaphase-promoting complex subunit 4
- Anapc1 (anaphase promoting complex subunit 1): Anaphase-promoting complex subunit 1
- Anapc7 (anaphase promoting complex subunit 7): Anaphase-promoting complex subunit 7
- Anapc5 (anaphase-promoting complex subunit 5): Anaphase-promoting complex subunit 5
